A biochemical reaction

Equation:
3'-Phosphoadenylyl sulfate + Phenolic steroid <=> Adenosine 3',5'-bisphosphate + Steroid O-sulfate

Compounds:
- 3'-Phosphoadenylyl sulfate (C00053, C10H15N5O13P2S)
- Adenosine 3',5'-bisphosphate (C00054, C10H15N5O10P2)
- Phenolic steroid (C02453, C18H24O)
- Steroid O-sulfate (C02590, C18H24O4S)

Substrate-product pairs:
- 3'-Phosphoadenylyl sulfate / Adenosine 3',5'-bisphosphate (RC00007)
- Phenolic steroid / Steroid O-sulfate (RC00128)

The reaction described above: 3'-phosphoadenylylsulfate:phenolic-steroid sulfotransferase
KEGG reaction R03946

Enzymes:
- steroid sulfotransferase (EC 2.8.2.15)

Comment:
- general reaction (see R00535, R00536, R00537 and R02350)

Cross-references:
- RHEA: 68463
